Ortholog: cellobiose transport system substrate-binding protein
KEGG ortholog K10240
Symbol: cebE

## Pathways
ABC transporters (map02010)

## Functional classification
KEGG Orthology (KO) > Brite Hierarchies > Protein families: signaling and cellular processes > Transporters
Transporters > ABC transporters, prokaryotic type > Saccharide, polyol, and lipid transporters > Cellobiose transporter

## Cross-references
COG: COG1653
TC: 3.A.1.1.23

## References
Schneider E. ABC transporters catalyzing carbohydrate uptake. Res Microbiol 152:303-10 (2001) doi:10.1016/S0923-2508(01)01201-3
Schlosser A et al. Characterization of the binding protein-dependent cellobiose and cellotriose transport system of the cellulose degrader Streptomyces reticuli. Appl Environ Microbiol 65:2636-43 (1999) doi:10.1128/AEM.65.6.2636-2643.1999
